MNXR130536: phosphodiesterase I

Reaction: 2-Naphthyl methylphosphonate + H2O = methylphosphonate + 2-naphthol
Not balanced or not checked.
Compounds:
- 2-Naphthyl methylphosphonate (MNXM165983; sabiorkM:26617)
- H2O (WATER; mnx:WATER), H2O, charge 0, SMILES [H]O[H]
- methylphosphonate (MNXM19346; chebi:68684), CH4O3P, charge -1, SMILES [H]OP(=O)([O-])C([H])([H])[H]
- 2-naphthol (MNXM4973; chebi:10432), C10H8O, charge 0, SMILES OC1=CC=C2C=CC=CC2=C1
EC numbers: 3.1.4.1 (phosphodiesterase I)

The same reaction in each source database:
- SABIO-RK 11483: H2O + 2-Naphthyl methylphosphonate = beta-Naphthol + Methyl phosphonate
